bisphenol AF
Danio rerio, Comparative Toxicogenomics Database, MeSH C583074

Bisphenol AF results in increased expression of mRNA:
- acads, adgrf3a, agt, apbb3, arhgap42a, arrdc3b, asb7, cacna1fa, cenpe, chrnb1l, chrng, cox4i1l, ctsba, duoxa, ehmt1b, entpd8, f2, fabp10a, fgf7, fignl1, foxq1a, h1-10, hexd, icmt, igfbp1b, immp1l, impg2b, irg1l, kcnj1a.3, mid1ip1a, mlh3, morc3b, ms4a17c.2, myo15aa, npas4a, olfcs1, oxgr1a.1, palld, plekhf1, plscr3a, prkcha, qrich1, sema3h, serpinh1b, shc2, slain1b, slc24a4b, tbx18, tcima, trpc7a, ttr, ubald1a, wdr35, znf750 (PMID 29458080)
- agpat9l, amfrb, angpt1, antxr2a, cacna1sb, cacng5a, cacng6b, cand2, casp3b, csf1rb, dusp10, elk4, epha2a, fgf10a, fgfrl1a, fgfrl1b, flna, flnca, flt4, hsc70, insb, itgb5, kras, map2k2a, map3k14a, map3k7cl, mapk12a, nfatc3a, pak2a, paqr3a, pla2g4aa, pttg1ipa, rac1b, rps6ka3a, srfa, tgfb3, tgfbr2b, tmem235b, tmprss13b, tp53 (PMID 36157705)
- aldob, apoc1, b2m, cat, cd36, crema, ctsd, egln3, eif4ebp1, gapdh, gapdhs, hk1, idh2, ins, krt8, ldha, pfn1, pgk1, rbpja, reep5, rel, shc1, stat4, stat6, txnipa, ucp2, ucp3, xbp1 (PMID 35598417)
- aldh1a2, camk1da, casp22, cdk2, cebpb, cyp24a1, cyp2k18, dmrt1, fhl1b, mapk3, moxd1, myhb, piwil1, trip13, tsga10, yap1 (PMID 37556959)
- cyp11a1.1, cyp19a1b, fshb, fshr, gnrh2, lhb, vtg1 (PMID 25723718)
- casp9, cxcl8b.1, gap43, il6, tnfa (PMID 37423901)
- caspa, gnrh3, il1b, nlrp3 (PMID 36801538)
- baxa, casp3a, slc6a3 (PMID 35723417)
- esr1, esr2a, esr2b (PMID 29397701)
- gys2, pck2, pklr (PMID 34715482)
- f13a1a.1 (PMID 36195136)

Bisphenol AF results in decreased expression of mRNA:
- angpt2a, angptl1b, araf, arr3a, arr3b, arrb2a, cacng6a, cacng7a, ccdc88c, cpne4a, daxx, dusp1, dusp3a, dusp5, efna3b, egfra, egr4, fgf18a, fgf19, fgf21, fgf3, fgf4, fgf8a, fgf9, fosaa, fosab, gadd45ab, gadd45ba, gadd45bb, gadd45gb.1, gpr3, grb2b, hes1, igf2a, il1rapl1a, isoc1, isoc2, jun, jund, map2k1, map3k7, map4k3a, mapk11, mapk8ip1a, mapk8ip1b, maptb, myca, mycb, mych, nf1a, nf1b, plekhj1, ppp3ca, ppp3r1b, prkacba, rac3a, rap1ab, rap1b, rasa1a, selenou1b, stmn1b, stmn3, stmn4l, tek, tgfa, thap3, vegfab (PMID 36157705)
- abca1a, amn1, ankrd9, cdkn1d, cyp2r1, dhrs13a.2, fkbp5, gpha2, gpr173, klf3, lpin1a, matn1, muc5.2, mylk4b, nmnat1, nr1d2a, oaz2b, opn1lw2, pfkfb3, pfkfb4b, pik3r3a, ponzr3, ponzr4, rel, rs1a, sgk2b, slc16a12b, stk35, sult3st3, tcap, tefb, tulp1b, ucp2, uox (PMID 29458080)
- aldh1a2, ccnd1, cyp19a1a, dmc1, nanog, pcna, sycp3 (PMID 36801538)
- cry2, hsc70, junba, lgals3bp.3, nr1d1, per2, si (PMID 37556959)
- fabp3, hyou1, id1, il1b, manf, tnfrsf1b, txna (PMID 35598417)
- gys1, hk1, hk2, insra, insrb, pfkla, pfklb (PMID 34715482)
- bcl2a, drd2a, pax6a, sox11b, syn2a, th (PMID 35723417)
- atp2a2a, bmp4, cacna1c, cacna1g, mcu (PMID 37418940)
- alcama, elavl3, mbpa, tuba1b (PMID 37423901)
- cyp17a1, star (PMID 25723718)

Bisphenol AF affects the expression of mRNA:
- ldha, rbbp6, roraa, rpph1 (PMID 37556959)
- cyp26a1 (PMID 36801538)
- prkg1a (PMID 29458080)
- robo2 (PMID 35723417)

Bisphenol AF results in increased activity of protein:
- esr1, esr2a, esr2b (PMID 36195136)
- casp3a, casp9 (PMID 35131240)

Bisphenol AF binds to protein:
- esr2a, esr2b (PMID 29397701)
- esr1 (PMID 27047331)

Bisphenol AF results in increased expression of protein:
- il1b, il6 (PMID 35598417)
- esr1 (PMID 29397701)

Bisphenol AF results in decreased activity of protein:
- ache (PMID 37423901)
- cat (PMID 35723417)

Bisphenol AF results in decreased expression of protein:
- dio1, dio2 (PMID 35131240)

Bisphenol AF affects the expression of protein:
- vtg1 (PMID 36152365)

Interactions in context:
- Curcumin inhibits the reaction [bisphenol AF results in decreased activity of ACHE protein] (PMID 37423901)
- Curcumin inhibits the reaction [bisphenol AF results in decreased expression of ALCAMA mRNA] (PMID 37423901)
- bisphenol AF inhibits the reaction [[6-fluorotestosterone co-treated with Norgestrel] binds to and results in increased activity of AR protein] (PMID 33049310)
- [bisphenol A co-treated with bisphenol B co-treated with bisphenol F co-treated with bisphenol AF] results in decreased expression of ATP2A2A mRNA (PMID 37418940)
- Curcumin inhibits the reaction [bisphenol AF results in increased expression of BAXA mRNA] (PMID 37423901)
- Curcumin inhibits the reaction [bisphenol AF results in decreased expression of BCL2A mRNA] (PMID 37423901)
- [bisphenol A co-treated with bisphenol B co-treated with bisphenol F co-treated with bisphenol AF] results in decreased expression of CACNA1C mRNA (PMID 37418940)
- [bisphenol A co-treated with bisphenol B co-treated with bisphenol F co-treated with bisphenol AF] results in decreased expression of CACNA1G mRNA (PMID 37418940)
- Curcumin inhibits the reaction [bisphenol AF results in increased expression of CASP3A mRNA] (PMID 37423901)
- Curcumin inhibits the reaction [bisphenol AF results in increased expression of CASP9 mRNA] (PMID 37423901)
- Curcumin inhibits the reaction [bisphenol AF results in decreased activity of CAT protein] (PMID 37423901)
- Curcumin inhibits the reaction [bisphenol AF results in increased expression of CXCL8B.1 mRNA] (PMID 37423901)
- [bisphenol A co-treated with bisphenol B co-treated with bisphenol F co-treated with bisphenol AF] results in increased expression of CYP19A1B mRNA (PMID 37418940)
- [ESR1 protein co-treated with bisphenol AF] results in increased expression of CYP19A1B mRNA (PMID 27047331)
- Fulvestrant inhibits the reaction [[bisphenol A co-treated with bisphenol B co-treated with bisphenol F co-treated with bisphenol AF] results in increased expression of CYP19A1B mRNA] (PMID 37418940)
- Fulvestrant inhibits the reaction [[ESR1 protein co-treated with bisphenol AF] results in increased expression of CYP19A1B mRNA] (PMID 27047331)
- Curcumin inhibits the reaction [bisphenol AF results in decreased expression of ELAVL3 mRNA] (PMID 37423901)
- bisphenol AF binds to and results in increased activity of ESR1 protein (PMID 33049310)
- bisphenol AF binds to and results in increased activity of ESR2A protein (PMID 33049310)
- bisphenol AF binds to and results in increased activity of ESR2B protein (PMID 33049310)
- Curcumin inhibits the reaction [bisphenol AF results in increased expression of GAP43 mRNA] (PMID 37423901)
- Curcumin inhibits the reaction [bisphenol AF results in increased expression of IL1B mRNA] (PMID 37423901)
- Curcumin inhibits the reaction [bisphenol AF results in increased expression of IL6 mRNA] (PMID 37423901)
- Curcumin inhibits the reaction [bisphenol AF results in decreased expression of MBPA mRNA] (PMID 37423901)
- [bisphenol A co-treated with bisphenol B co-treated with bisphenol F co-treated with bisphenol AF] results in decreased expression of MCU mRNA (PMID 37418940)
- bisphenol AF binds to and results in increased activity of PPARG protein (PMID 33049310)
- [bisphenol A co-treated with bisphenol B co-treated with bisphenol F co-treated with bisphenol AF] results in decreased expression of SCN5LAB mRNA (PMID 37418940)
- Curcumin inhibits the reaction [bisphenol AF results in decreased expression of SYN2A mRNA] (PMID 37423901)
- bisphenol AF binds to and results in increased activity of THRB protein (PMID 33049310)
- bisphenol AF inhibits the reaction [Triiodothyronine binds to THRB protein] (PMID 29409039)
- Curcumin inhibits the reaction [bisphenol AF results in increased expression of TNFA mRNA] (PMID 37423901)
- Curcumin inhibits the reaction [bisphenol AF results in decreased expression of TUBA1B mRNA] (PMID 37423901)

Effects on cell and tissue processes:
- bisphenol AF results in decreased alkaline phosphatase activity, in Embryo, Nonmammalian (PMID 36157705)
- bisphenol AF affects amino acid metabolic process, in Tissues (PMID 36152365)
- [bisphenol AF affects amino acid metabolic process] which affects the abundance of Aspartic Acid, in Tissues (PMID 36152365)
- [bisphenol AF affects amino acid metabolic process] which affects the abundance of Ornithine, in Tissues (PMID 36152365)
- [bisphenol AF affects amino acid metabolic process] which results in decreased abundance of Lysine, in Tissues (PMID 36152365)
- [bisphenol AF affects amino acid metabolic process] which results in increased abundance of Leucine, in Tissues (PMID 36152365)
- [bisphenol AF affects amino acid metabolic process] which results in increased abundance of Serine, in Tissues (PMID 36152365)
- [bisphenol AF affects amino acid metabolic process] which results in increased abundance of Threonine, in Tissues (PMID 36152365)
- bisphenol AF results in increased apoptotic process, in Embryo, Nonmammalian (PMID 37423901)
- bisphenol AF results in increased apoptotic process, in Embryo, Nonmammalian, Testis (PMID 36801538)
- bisphenol AF results in increased apoptotic process, in Embryo, Nonmammalian, Brain (PMID 35723417)
- bisphenol AF results in increased apoptotic process, in Tail (PMID 35131240)
- bisphenol AF results in increased apoptotic process, in Head (PMID 35131240)
- bisphenol AF results in increased apoptotic process, in Torso (PMID 35131240)
- bisphenol AF affects brain development, in Embryo, Nonmammalian (PMID 37423901)
- Curcumin inhibits the reaction [bisphenol AF affects brain development], in Embryo, Nonmammalian (PMID 37423901)
- bisphenol AF affects carbohydrate metabolic process, in Tissues (PMID 36152365)
- [bisphenol AF affects carbohydrate metabolic process] which affects the abundance of D-altrose, in Tissues (PMID 36152365)
- [bisphenol AF affects carbohydrate metabolic process] which affects the abundance of glyceric acid, in Tissues (PMID 36152365)
- [bisphenol AF affects carbohydrate metabolic process] which affects the abundance of L-talo-gamma-lactone, in Tissues (PMID 36152365)
- [bisphenol AF affects carbohydrate metabolic process] which affects the abundance of Maltose, in Tissues (PMID 36152365)
- [bisphenol AF affects carbohydrate metabolic process] which affects the abundance of Sucrose, in Tissues (PMID 36152365)
- [bisphenol A co-treated with bisphenol AF] results in decreased cellular metabolic process, in Embryo, Nonmammalian (PMID 37418940)
- [bisphenol A co-treated with bisphenol B co-treated with bisphenol AF co-treated with bisphenol F] results in decreased cellular metabolic process, in Embryo, Nonmammalian (PMID 37418940)
- bisphenol AF results in decreased cellular metabolic process, in Embryo, Nonmammalian (PMID 37418940)
- bisphenol AF affects developmental process, in Embryo, Nonmammalian (PMID 36157705)
- bisphenol AF results in increased DNA-binding transcription factor activity, in Liver (PMID 36195136)
- bisphenol AF results in increased DNA-binding transcription factor activity, in Heart (PMID 36195136)
- bisphenol AF affects embryo development, in Embryo, Nonmammalian (PMID 35723417, 36801538, 36805134)
- bisphenol AF affects embryo development, in Embryo, Nonmammalian, Tail (PMID 36805134)
- [bisphenol AF affects embryo development] which affects embryonic body morphogenesis, in Embryo, Nonmammalian, Body Regions (PMID 36805134)
- [bisphenol AF affects embryo development] which affects heart development, in Embryo, Nonmammalian, Heart (PMID 35723417)
- [bisphenol AF affects embryo development] which affects locomotion involved in locomotory behavior, in Embryo, Nonmammalian (PMID 35723417)
- [bisphenol AF affects embryo development] which affects male gonad development, in Embryo, Nonmammalian, Testis (PMID 36801538)
- [bisphenol AF affects embryo development] which affects skeletal system development, in Embryo, Nonmammalian, Tail (PMID 35723417)
- bisphenol AF affects embryonic body morphogenesis, in Embryo, Nonmammalian, Body Regions (PMID 36805134)
- bisphenol AF affects embryonic body morphogenesis, in Embryo, Nonmammalian (PMID 36801538)
- bisphenol AF affects embryonic body morphogenesis, in Embryo, Nonmammalian, Spine (PMID 36801538)
- bisphenol AF results in increased estrogen biosynthetic process, in Plasma (PMID 25723718)
- bisphenol AF results in increased estrogen biosynthetic process (PMID 25213402)
- bisphenol AF affects estrogen metabolic process, in Embryo, Nonmammalian (PMID 36195136)
- [bisphenol AF affects estrogen metabolic process] which results in increased abundance of Estradiol, in Embryo, Nonmammalian (PMID 36195136)
- bisphenol AF affects germ cell development, in Embryo, Nonmammalian, Germ Cells (PMID 36801538)
- bisphenol AF results in decreased germ cell migration, in Embryo, Nonmammalian, Gonads, Cells (PMID 36801538)
- bisphenol AF affects glutathione metabolic process, in Embryo, Nonmammalian (PMID 37423901)
- bisphenol AF affects glutathione metabolic process, in Liver (PMID 37556959)
- [bisphenol AF affects glutathione metabolic process] which results in decreased abundance of Glutathione, in Embryo, Nonmammalian (PMID 37423901)
- [bisphenol AF affects glutathione metabolic process] which results in decreased abundance of Glutathione, in Liver (PMID 37556959)
- Curcumin inhibits the reaction [[bisphenol AF affects glutathione metabolic process] which results in decreased abundance of Glutathione], in Embryo, Nonmammalian (PMID 37423901)
- bisphenol AF results in decreased glutathione peroxidase activity, in Embryo, Nonmammalian (PMID 37423901)
- Curcumin inhibits the reaction [bisphenol AF results in decreased glutathione peroxidase activity], in Embryo, Nonmammalian (PMID 37423901)
- bisphenol AF results in decreased glutathione transferase activity, in Embryo, Nonmammalian (PMID 37423901)
- Curcumin inhibits the reaction [bisphenol AF results in decreased glutathione transferase activity], in Embryo, Nonmammalian (PMID 37423901)
- bisphenol AF results in increased glycogen metabolic process, in Liver (PMID 34715482)
- bisphenol AF results in increased glycogen metabolic process, in Muscles (PMID 34715482)
- [bisphenol AF results in increased glycogen metabolic process] which results in decreased abundance of Glycogen, in Muscles (PMID 34715482)
- [bisphenol AF results in increased glycogen metabolic process] which results in increased abundance of Glycogen, in Liver (PMID 34715482)
- bisphenol AF results in decreased hatching, in Embryonic Structures (PMID 29397701)
- bisphenol AF results in decreased hatching, in Embryo, Nonmammalian (PMID 36157705)
- bisphenol AF affects heart development, in Embryo, Nonmammalian, Pericardium (PMID 36801538)
- bisphenol AF results in increased insulin metabolic process, in Liver (PMID 35598417)
- bisphenol AF affects larval development, in Heart (PMID 29016128)
- bisphenol AF affects lipid metabolic process, in Tissues (PMID 36152365)
- [bisphenol AF affects lipid metabolic process] which affects the abundance of 11-octadecenoic acid, in Tissues (PMID 36152365)
- [bisphenol AF affects lipid metabolic process] which affects the abundance of Docosahexaenoic Acids, in Tissues (PMID 36152365)
- [bisphenol AF affects lipid metabolic process] which affects the abundance of Eicosapentaenoic Acid, in Tissues (PMID 36152365)
- [bisphenol AF affects lipid metabolic process] which affects the abundance of glyceryl monostearate, in Tissues (PMID 36152365)
- [bisphenol AF affects lipid metabolic process] which affects the abundance of Inositol, in Tissues (PMID 36152365)
- [bisphenol AF affects lipid metabolic process] which affects the abundance of Myristic Acid, in Tissues (PMID 36152365)
- [bisphenol AF affects lipid metabolic process] which affects the abundance of Palmitic Acid, in Tissues (PMID 36152365)
- [bisphenol AF affects lipid metabolic process] which affects the abundance of stearic acid, in Tissues (PMID 36152365)
- bisphenol AF affects lipid oxidation, in Embryo, Nonmammalian (PMID 37423901)
- [bisphenol AF affects lipid oxidation] which results in increased abundance of Malondialdehyde, in Embryo, Nonmammalian (PMID 37423901)
- Curcumin inhibits the reaction [[bisphenol AF affects lipid oxidation] which results in increased abundance of Malondialdehyde], in Embryo, Nonmammalian (PMID 37423901)
- bisphenol AF results in decreased locomotion involved in locomotory behavior, in Embryo, Nonmammalian (PMID 37423901)
- [bisphenol AF results in decreased locomotion involved in locomotory behavior] which results in decreased swimming behavior, in Embryo, Nonmammalian (PMID 37423901)
- Curcumin inhibits the reaction [bisphenol AF results in decreased locomotion involved in locomotory behavior], in Embryo, Nonmammalian (PMID 37423901)
- Curcumin inhibits the reaction [[bisphenol AF results in decreased locomotion involved in locomotory behavior] which results in decreased swimming behavior], in Embryo, Nonmammalian (PMID 37423901)
- bisphenol AF affects male gonad development, in Embryo, Nonmammalian, Testis (PMID 36801538)
- [bisphenol AF affects male gonad development] which results in decreased spermatogenesis, in Embryo, Nonmammalian, Testis, Spermatozoa (PMID 36801538)
- bisphenol AF affects male mating behavior, in Embryo, Nonmammalian (PMID 36801538)
- [bisphenol A co-treated with bisphenol AF] results in increased negative regulation of heart rate, in Embryo, Nonmammalian (PMID 37418940)
- bisphenol AF results in increased negative regulation of heart rate, in Embryonic Structures, Heart (PMID 29397701)
- bisphenol AF results in increased negative regulation of heart rate, in Embryo, Nonmammalian (PMID 37418940)
- bisphenol AF results in increased negative regulation of insulin secretion, in Plasma (PMID 34715482)
- bisphenol AF results in decreased oocyte development, in Ovary (PMID 25213402)
- bisphenol AF affects phosphate-containing compound metabolic process, in Tissues (PMID 36152365)
- [bisphenol AF affects phosphate-containing compound metabolic process] which affects the abundance of phosphoric acid, in Tissues (PMID 36152365)
- bisphenol AF results in increased positive regulation of estradiol secretion, in Serum (PMID 36195136)
- bisphenol AF results in increased positive regulation of glycogen biosynthetic process, in Liver (PMID 35598417)
- bisphenol AF results in increased positive regulation of insulin secretion, in Serum (PMID 35598417)
- bisphenol AF results in increased positive regulation of intracellular estrogen receptor signaling pathway, in Heart (PMID 36195136)
- bisphenol AF results in increased positive regulation of intracellular estrogen receptor signaling pathway, in Liver (PMID 36195136)
- [bisphenol A co-treated with bisphenol B co-treated with bisphenol F co-treated with bisphenol AF] results in decreased P-type calcium transporter activity, in Embryo, Nonmammalian (PMID 37418940)
- bisphenol AF results in decreased P-type calcium transporter activity, in Embryo, Nonmammalian (PMID 37418940)
- bisphenol AF results in increased reactive oxygen species metabolic process, in Embryo, Nonmammalian (PMID 35723417)
- [bisphenol AF results in increased reactive oxygen species metabolic process] which results in increased abundance of Reactive Oxygen Species, in Embryo, Nonmammalian (PMID 35723417)
- bisphenol AF affects social behavior, in Embryo, Nonmammalian (PMID 36805134)
- bisphenol AF affects steroid metabolic process, in Gonads (PMID 36801538)
- [bisphenol AF affects steroid metabolic process] which affects the secretion of Testosterone, in Gonads (PMID 36801538)
- [bisphenol AF affects steroid metabolic process] which results in decreased secretion of Estradiol, in Gonads (PMID 36801538)
- [bisphenol AF affects steroid metabolic process] which results in decreased secretion of Testosterone, in Gonads (PMID 36801538)
- [bisphenol AF affects steroid metabolic process] which results in increased secretion of 11-ketotestosterone, in Gonads (PMID 36801538)
- [bisphenol AF affects steroid metabolic process] which results in increased secretion of Androstenedione, in Gonads (PMID 36801538)
- [bisphenol AF affects steroid metabolic process] which results in increased secretion of Cortisone, in Gonads (PMID 36801538)
- [bisphenol AF affects steroid metabolic process] which results in increased secretion of Cortodoxone, in Gonads (PMID 36801538)
- [bisphenol AF affects steroid metabolic process] which results in increased secretion of Dehydroepiandrosterone, in Gonads (PMID 36801538)
- [bisphenol AF affects steroid metabolic process] which results in increased secretion of Dihydrotestosterone, in Gonads (PMID 36801538)
- [bisphenol AF affects steroid metabolic process] which results in increased secretion of Hydrocortisone, in Gonads (PMID 36801538)
- bisphenol AF results in decreased superoxide dismutase activity, in Embryo, Nonmammalian (PMID 35723417, 37423901)
- bisphenol AF results in increased superoxide dismutase activity, in Embryo, Nonmammalian (PMID 36157705)
- Curcumin inhibits the reaction [bisphenol AF results in decreased superoxide dismutase activity], in Embryo, Nonmammalian (PMID 37423901)
- bisphenol AF results in decreased swimming behavior, in Embryo, Nonmammalian (PMID 37423901)
- Curcumin inhibits the reaction [bisphenol AF results in decreased swimming behavior], in Embryo, Nonmammalian (PMID 37423901)
- bisphenol AF affects testosterone biosynthetic process (PMID 25213402)
- bisphenol AF results in decreased testosterone biosynthetic process, in Plasma (PMID 25723718)
- bisphenol AF affects thyroid hormone metabolic process, in Embryo, Nonmammalian (PMID 35131240)
- [bisphenol AF affects thyroid hormone metabolic process] which results in decreased abundance of Thyroxine, in Embryo, Nonmammalian (PMID 35131240)
- [bisphenol AF affects thyroid hormone metabolic process] which results in decreased abundance of Triiodothyronine, in Embryo, Nonmammalian (PMID 35131240)
